MNXR201330: D-aminoacyl-tRNA deacylase

Reaction: tRNA(Phe) + D-phenylalanine = D-phenylalanyl-tRNA(Phe) + H2O
Not balanced or not checked.
Compounds:
- tRNA(Phe) (MNXM1091278; rheaG:9668)
- D-phenylalanine (MNXM2365; chebi:57981), C9H11NO2, charge 0, SMILES [NH3+][C@H](CC1=CC=CC=C1)C(=O)[O-]
- D-phenylalanyl-tRNA(Phe) (MNXM1563306; rheaG:17773)
- H2O (WATER; mnx:WATER), H2O, charge 0, SMILES [H]O[H]
EC numbers: 3.1.1.96 (D-aminoacyl-tRNA deacylase)

The same reaction in each source database:
- Rhea 69791: D-phenylalanyl-tRNA(Phe) + H2O = tRNA(Phe) + D-phenylalanine + H(+)
